Class: enzyme

Ligands:
HTH-02-006 (inhibitor, inhibition; pIC50 6.9; human; PMID 30446657)
WZ4003 (inhibitor, inhibition; pIC50 7.0; human; PMID 24171924)

Target: NUAK family, SNF1-like kinase, 2
Family: NuaK subfamily
Genes: human NUAK2; mouse Nuak2; rat Nuak2